A KEGG ortholog group

Pathways:
  Ribosome biogenesis in eukaryotes (map03008)

Diseases:
  Dyskeratosis congenita (H00507)
  Hoyeraal-Hreidarsson syndrome (H00788)
  Cataracts, hearing impairment, nephrotic syndrome, and enterocolitis (H03003)

Functional classification:
  KEGG Orthology (KO) > Brite Hierarchies > Protein families: genetic information processing > Ribosome biogenesis
  KEGG Orthology (KO) > Brite Hierarchies > Protein families: genetic information processing > DNA replication proteins
  Ribosome biogenesis > Eukaryotic type > Sno RNPs > Box H/ACA snoRNPs
  Ribosome biogenesis > Prokaryotic type > Sno RNPs > Box H/ACA snoRNPs
  DNA replication proteins > Eukaryotic type > DNA Replication Termination Factors > Telomerase complex (animals) > Dyskerin complex

Name of this ortholog: H/ACA ribonucleoprotein complex subunit 4
KEGG ortholog K11131
Symbol: DKC1, NOLA4, CBF5
EC: 5.4.99.-

Genes in model organisms:
  Homo sapiens (human): DKC1
  Mus musculus (house mouse): Dkc1
  Drosophila melanogaster (fruit fly): Nop60B
  Caenorhabditis elegans (nematode): dkc-1
  Saccharomyces cerevisiae (budding yeast): CBF5
  Arabidopsis thaliana (thale cress): NAP57
  Rattus norvegicus (rat): Dkc1
  Danio rerio (zebrafish): dkc1
  Schizosaccharomyces pombe (fission yeast): cbf5
  Oryza sativa japonica (Japanese rice): 4332935, 4336736, 4344029

References:
  Gu B et al. Dyskerin, telomerase and the DNA damage response. Cell Cycle 8:6-10 (2009) doi:10.4161/cc.8.1.7265
  Mochizuki Y et al. Mouse dyskerin mutations affect accumulation of telomerase RNA and small nucleolar RNA, telomerase activity, and ribosomal RNA processing. Proc Natl Acad Sci U S A 101:10756-61 (2004) doi:10.1073/pnas.0402560101
